# neuropeptide Y receptor type 2
KEGG ortholog K04205
Symbol: NPY2R

Pathways
Neuroactive ligand-receptor interaction (map04080)

Functional classification
KEGG Orthology (KO) > Brite Hierarchies > Protein families: signaling and cellular processes > G protein-coupled receptors
G protein-coupled receptors > Rhodopsin family > Peptide > Neuropeptide Y

Genes in model organisms
Homo sapiens (human): NPY2R
Mus musculus (house mouse): Npy2r
Rattus norvegicus (rat): Npy2r
Danio rerio (zebrafish): npy2r, npy7r, npy2rl

Cross-references
GO: 0004983

References
Rose PM et al. Cloning and functional expression of a cDNA encoding a human type 2 neuropeptide Y receptor. J Biol Chem 270:22661-4 (1995) PMID:7559383
